RECON1: Transport, Lysosomal
Organism: Homo sapiens
71 reactions and 25 genes.

1. 5-glutamyl-DHF transport, lysosomal (5DHFtl)
   Pentaglutamyl folate (DHF) [cytosol] => Pentaglutamyl folate (DHF) [lysosome]

2. D-alanine transport via proton symport (lysosome) (DALAt2rL)
   D-Alanine [lysosome] + H+ [lysosome] <=> D-Alanine [cytosol] + H+ [cytosol]
   Genes: SLC36A1

3. 5-glutamyl-THF transport, lysosomal (5THFtl)
   Pentaglutamyl folate (THF) [cytosol] => Pentaglutamyl folate (THF) [lysosome]

4. 6-glutamyl-DHF transport, lysosomal (6DHFtl)
   Haxglutamyl folate (DHF) [cytosol] => Haxglutamyl folate (DHF) [lysosome]

5. 6-glutamyl-THF transport, lysosomal (6THFtl)
   Hexaglutamyl folate (THF) [cytosol] => Hexaglutamyl folate (THF) [lysosome]

6. 7-glutamyl-DHF transport, lysosomal (7DHFtl)
   Heptaglutamyl folate (DHF) [cytosol] => Heptaglutamyl folate (DHF) [lysosome]

7. 7-glutamyl-THF transport, lysosomal (7THFtl)
   Heptaglutamyl folate (THF) [cytosol] => Heptaglutamyl folate (THF) [lysosome]

8. 10-Formyltetrahydrofolate lysosomal transport via diffusion (10FTHFtl)
   10-Formyltetrahydrofolate [cytosol] <=> 10-Formyltetrahydrofolate [lysosome]

9. 5-glutamyl-10FTHF transport, lysosomal (10FTHF5GLUtl)
   10-formyltetrahydrofolate-[Glu](5) [cytosol] => 10-formyltetrahydrofolate-[Glu](5) [lysosome]

10. 6-glutamyl-10FTHF transport, lysosomal (10FTHF6GLUtl)
   10-formyltetrahydrofolate-[Glu](6) [cytosol] => 10-formyltetrahydrofolate-[Glu](6) [lysosome]

11. 7-glutamyl-10FTHF transport, lysosomal (10FTHF7GLUtl)
   10-formyltetrahydrofolate-[Glu](7) [cytosol] => 10-formyltetrahydrofolate-[Glu](7) [lysosome]

12. 4-aminobutyrate reversible transport in via proton symport (lysosome) (ABUTt2rL)
   4-Aminobutanoate [lysosome] + H+ [lysosome] <=> 4-Aminobutanoate [cytosol] + H+ [cytosol]
   Genes: SLC36A1

13. Acgagbside hs intracellular transport (ACGAGBSIDEtl)
   Alpha GalNAc globoside (homo sapiens) [cytosol] <=> Alpha GalNAc globoside (homo sapiens) [lysosome]

14. N-acetyl-galactosamine lysosomal efflux (ACGALtly)
   N-Acetyl-D-galactosamine [lysosome] => N-Acetyl-D-galactosamine [cytosol]

15. Adenine facilated transport from lysosome (ADEtl)
   Adenine [lysosome] <=> Adenine [cytosol]
   Genes: SLC29A3

16. N-acetyl-glucosamine lysosomal efflux (ACGAMtly)
   N-Acetyl-D-glucosamine [lysosome] => N-Acetyl-D-glucosamine [cytosol]

17. Acgbgbside hs intracellular transport (ACGBGBSIDEtl)
   Beta GalNAc globoside (homo sapiens) [cytosol] <=> Beta GalNAc globoside (homo sapiens) [lysosome]

18. Adenosine facilated transport from lysosome (ADNtl)
   Adenosine [lysosome] <=> Adenosine [cytosol]
   Genes: SLC29A3

19. N-acetylneuraminate transport into lysososme (ACNAMlt)
   N-Acetylneuraminate [cytosol] + H+ [cytosol] <=> N-Acetylneuraminate [lysosome] + H+ [lysosome]
   Genes: SLC17A5

20. L-alanine reversible transport via proton symport (lysosome) (ALAt2rL)
   L-Alanine [lysosome] + H+ [lysosome] <=> L-Alanine [cytosol] + H+ [cytosol]
   Genes: SLC36A1

21. V-type ATPase, H+ transporting, lysosomal (ATPasel), EC 3.6.3.14
   ATP [cytosol] + H2O [cytosol] + 3 H+ [cytosol] => ADP [cytosol] + 4 H+ [lysosome] + Phosphate [cytosol]
   Genes: ((ATP6V0C and ATP6V0B and ATP6V0D1 and ATP6V0A1 and ATP6V0E1) or (ATP6V0D1 and ATP6V0B and ATP6V0E1 and ATP6V0A2 and ATP6V0C) or (ATP6V0C and ATP6V0B and ATP6V0D1 and TCIRG1 and ATP6V0E1) or (TCIRG1 and ATP6V0E1 and ATP6V0B and ATP6V0D2 and ATP6V0C) or (ATP6V0D2 and ATP6V0C and ATP6V0E1 and ATP6V0A2 and ATP6V0B) or (ATP6V0A4 and ATP6V0C and ATP6V0D2 and ATP6V0B and ATP6V0E1) or (ATP6V0E1 and ATP6V0D1 and ATP6V0B and ATP6V0A4 and ATP6V0C) or (ATP6V0A4 and ATP6V0C and ATP6V0E1 and ATP6V0D1 and ATP6V0B) or (ATP6V0A4 and ATP6V0E1 and ATP6V0D1 and ATP6V0B and ATP6V0C) or (ATP6V0B and ATP6V0E1 and ATP6V0D2 and ATP6V0C and ATP6V0A4) or (ATP6V0C and ATP6V0D2 and ATP6V0B and ATP6V0A4 and ATP6V0E1) or (ATP6V0B and ATP6V0A1 and ATP6V0E1 and ATP6V0C and ATP6V0D2) or (ATP6V0C and TCIRG1 and ATP6V0E1 and ATP6V0B and ATP6V0D1) or (ATP6V0B and ATP6V0E1 and ATP6V0C and TCIRG1 and ATP6V0D2)) and ((ATP6V1H and ATP6V1E2 and ATP6V1A and ATP6V1F and ATP6V1B2 and ATP6V1G3 and ATP6V1C1 and ATP6V1D) or (ATP6V1H and ATP6V1A and ATP6V1B2 and ATP6V1F and ATP6V1E1 and ATP6V1G2 and ATP6V1C1 and ATP6V1D) or (ATP6V1C1 and ATP6V1E1 and ATP6V1F and ATP6V1D and ATP6V1B1 and ATP6V1H and ATP6V1A and ATP6V1G1) or (ATP6V1C1 and ATP6V1F and ATP6V1B2 and ATP6V1D and ATP6V1G3 and ATP6V1A and ATP6V1E2 and ATP6V1H) or (ATP6V1G1 and ATP6V1C2 and ATP6V1H and ATP6V1A and ATP6V1B1 and ATP6V1D and ATP6V1F and ATP6V1E1) or (ATP6V1G1 and ATP6V1H and ATP6V1A and ATP6V1B1 and ATP6V1D and ATP6V1C1 and ATP6V1F and ATP6V1E1) or (ATP6V1H and ATP6V1A and ATP6V1E1 and ATP6V1G2 and ATP6V1B2 and ATP6V1F and ATP6V1C1 and ATP6V1D) or (ATP6V1C1 and ATP6V1D and ATP6V1E1 and ATP6V1B2 and ATP6V1F and ATP6V1G1 and ATP6V1A and ATP6V1H) or (ATP6V1A and ATP6V1H and ATP6V1E1 and ATP6V1G2 and ATP6V1F and ATP6V1B2 and ATP6V1C1 and ATP6V1D) or (ATP6V1A and ATP6V1H and ATP6V1G3 and ATP6V1E2 and ATP6V1F and ATP6V1D and ATP6V1C1 and ATP6V1B1) or (ATP6V1D and ATP6V1G2 and ATP6V1E1 and ATP6V1B2 and ATP6V1F and ATP6V1A and ATP6V1C2 and ATP6V1H) or (ATP6V1F and ATP6V1E1 and ATP6V1G2 and ATP6V1B1 and ATP6V1D and ATP6V1C1 and ATP6V1H and ATP6V1A) or (ATP6V1E2 and ATP6V1H and ATP6V1C2 and ATP6V1A and ATP6V1D and ATP6V1B2 and ATP6V1F and ATP6V1G2) or (ATP6V1G3 and ATP6V1A and ATP6V1H and ATP6V1D and ATP6V1F and ATP6V1B2 and ATP6V1C1 and ATP6V1E1) or (ATP6V1A and ATP6V1H and ATP6V1C2 and ATP6V1E2 and ATP6V1G3 and ATP6V1B2 and ATP6V1F and ATP6V1D) or (ATP6V1G1 and ATP6V1A and ATP6V1H and ATP6V1C2 and ATP6V1D and ATP6V1B1 and ATP6V1E1 and ATP6V1F) or (ATP6V1B1 and ATP6V1D and ATP6V1C1 and ATP6V1F and ATP6V1G2 and ATP6V1H and ATP6V1E2 and ATP6V1A) or (ATP6V1D and ATP6V1E1 and ATP6V1C1 and ATP6V1B2 and ATP6V1G3 and ATP6V1F and ATP6V1H and ATP6V1A) or (ATP6V1E2 and ATP6V1G3 and ATP6V1A and ATP6V1H and ATP6V1F and ATP6V1B2 and ATP6V1D and ATP6V1C1) or (ATP6V1D and ATP6V1G3 and ATP6V1B2 and ATP6V1F and ATP6V1C1 and ATP6V1E2 and ATP6V1A and ATP6V1H) or (ATP6V1E2 and ATP6V1H and ATP6V1A and ATP6V1B2 and ATP6V1F and ATP6V1G2 and ATP6V1C1 and ATP6V1D) or (ATP6V1C2 and ATP6V1G3 and ATP6V1A and ATP6V1H and ATP6V1D and ATP6V1F and ATP6V1B2 and ATP6V1E1) or (ATP6V1B2 and ATP6V1F and ATP6V1D and ATP6V1E2 and ATP6V1C2 and ATP6V1A and ATP6V1H and ATP6V1G3) or (ATP6V1F and ATP6V1G2 and ATP6V1B1 and ATP6V1D and ATP6V1E2 and ATP6V1C2 and ATP6V1H and ATP6V1A) or (ATP6V1B1 and ATP6V1D and ATP6V1F and ATP6V1C1 and ATP6V1H and ATP6V1G2 and ATP6V1E2 and ATP6V1A) or (ATP6V1B1 and ATP6V1C1 and ATP6V1D and ATP6V1G3 and ATP6V1F and ATP6V1E1 and ATP6V1A and ATP6V1H) or (ATP6V1D and ATP6V1B2 and ATP6V1F and ATP6V1E1 and ATP6V1G2 and ATP6V1C2 and ATP6V1H and ATP6V1A) or (ATP6V1E1 and ATP6V1C1 and ATP6V1B2 and ATP6V1F and ATP6V1D and ATP6V1A and ATP6V1H and ATP6V1G1) or (ATP6V1A and ATP6V1H and ATP6V1E2 and ATP6V1G1 and ATP6V1F and ATP6V1C1 and ATP6V1D and ATP6V1B1) or (ATP6V1A and ATP6V1C2 and ATP6V1H and ATP6V1D and ATP6V1E1 and ATP6V1G3 and ATP6V1B2 and ATP6V1F) or (ATP6V1E2 and ATP6V1H and ATP6V1A and ATP6V1F and ATP6V1B2 and ATP6V1G3 and ATP6V1C1 and ATP6V1D) or (ATP6V1D and ATP6V1C1 and ATP6V1B2 and ATP6V1F and ATP6V1E1 and ATP6V1G2 and ATP6V1A and ATP6V1H) or (ATP6V1A and ATP6V1H and ATP6V1E2 and ATP6V1G2 and ATP6V1F and ATP6V1C1 and ATP6V1D and ATP6V1B1) or (ATP6V1C2 and ATP6V1H and ATP6V1A and ATP6V1F and ATP6V1E1 and ATP6V1G2 and ATP6V1B1 and ATP6V1D) or (ATP6V1A and ATP6V1H and ATP6V1E2 and ATP6V1C1 and ATP6V1F and ATP6V1G3 and ATP6V1D and ATP6V1B1) or (ATP6V1A and ATP6V1H and ATP6V1C2 and ATP6V1G2 and ATP6V1E1 and ATP6V1F and ATP6V1D and ATP6V1B1) or (ATP6V1A and ATP6V1H and ATP6V1G2 and ATP6V1E2 and ATP6V1F and ATP6V1D and ATP6V1C1 and ATP6V1B1) or (ATP6V1C1 and ATP6V1B2 and ATP6V1F and ATP6V1D and ATP6V1H and ATP6V1A and ATP6V1G2 and ATP6V1E2) or (ATP6V1A and ATP6V1H and ATP6V1C2 and ATP6V1G2 and ATP6V1E1 and ATP6V1F and ATP6V1B2 and ATP6V1D) or (ATP6V1C2 and ATP6V1H and ATP6V1E2 and ATP6V1A and ATP6V1G3 and ATP6V1B1 and ATP6V1D and ATP6V1F) or (ATP6V1A and ATP6V1E2 and ATP6V1H and ATP6V1F and ATP6V1G3 and ATP6V1C1 and ATP6V1D and ATP6V1B1) or (ATP6V1A and ATP6V1G3 and ATP6V1C2 and ATP6V1E2 and ATP6V1H and ATP6V1D and ATP6V1B1 and ATP6V1F) or (ATP6V1G2 and ATP6V1F and ATP6V1B2 and ATP6V1D and ATP6V1A and ATP6V1H and ATP6V1C2 and ATP6V1E2) or (ATP6V1D and ATP6V1C1 and ATP6V1B2 and ATP6V1F and ATP6V1G2 and ATP6V1E2 and ATP6V1H and ATP6V1A) or (ATP6V1C1 and ATP6V1F and ATP6V1B2 and ATP6V1D and ATP6V1A and ATP6V1G2 and ATP6V1H and ATP6V1E2) or (ATP6V1A and ATP6V1C2 and ATP6V1E2 and ATP6V1H and ATP6V1D and ATP6V1G3 and ATP6V1B2 and ATP6V1F) or (ATP6V1E2 and ATP6V1H and ATP6V1A and ATP6V1G1 and ATP6V1B2 and ATP6V1F and ATP6V1D and ATP6V1C1) or (ATP6V1E1 and ATP6V1F and ATP6V1B2 and ATP6V1G3 and ATP6V1D and ATP6V1A and ATP6V1H and ATP6V1C2) or (ATP6V1E1 and ATP6V1C1 and ATP6V1F and ATP6V1D and ATP6V1B1 and ATP6V1H and ATP6V1A and ATP6V1G2) or (ATP6V1G3 and ATP6V1A and ATP6V1H and ATP6V1E1 and ATP6V1F and ATP6V1C1 and ATP6V1D and ATP6V1B1) or (ATP6V1A and ATP6V1H and ATP6V1G1 and ATP6V1C1 and ATP6V1E1 and ATP6V1F and ATP6V1B2 and ATP6V1D) or (ATP6V1D and ATP6V1C1 and ATP6V1B2 and ATP6V1F and ATP6V1G2 and ATP6V1E2 and ATP6V1H and ATP6V1A) or (ATP6V1E1 and ATP6V1C1 and ATP6V1B2 and ATP6V1F and ATP6V1D and ATP6V1A and ATP6V1G2 and ATP6V1H) or (ATP6V1E1 and ATP6V1F and ATP6V1B2 and ATP6V1C1 and ATP6V1D and ATP6V1A and ATP6V1H and ATP6V1G1) or (ATP6V1F and ATP6V1B2 and ATP6V1G3 and ATP6V1E1 and ATP6V1D and ATP6V1C1 and ATP6V1H and ATP6V1A) or (ATP6V1A and ATP6V1H and ATP6V1D and ATP6V1C1 and ATP6V1E1 and ATP6V1G3 and ATP6V1B2 and ATP6V1F) or (ATP6V1A and ATP6V1H and ATP6V1B1 and ATP6V1D and ATP6V1F and ATP6V1G2 and ATP6V1E1 and ATP6V1C1) or (ATP6V1A and ATP6V1C2 and ATP6V1H and ATP6V1D and ATP6V1E1 and ATP6V1B2 and ATP6V1G3 and ATP6V1F) or (ATP6V1F and ATP6V1C1 and ATP6V1B1 and ATP6V1D and ATP6V1H and ATP6V1E2 and ATP6V1A and ATP6V1G1) or (ATP6V1C1 and ATP6V1G2 and ATP6V1F and ATP6V1B2 and ATP6V1D and ATP6V1H and ATP6V1A and ATP6V1E2) or (ATP6V1D and ATP6V1C1 and ATP6V1B2 and ATP6V1F and ATP6V1G1 and ATP6V1A and ATP6V1H and ATP6V1E2) or (ATP6V1E2 and ATP6V1G3 and ATP6V1H and ATP6V1A and ATP6V1F and ATP6V1C1 and ATP6V1B1 and ATP6V1D) or (ATP6V1G2 and ATP6V1E2 and ATP6V1C2 and ATP6V1H and ATP6V1A and ATP6V1B1 and ATP6V1D and ATP6V1F) or (ATP6V1F and ATP6V1G2 and ATP6V1E1 and ATP6V1C1 and ATP6V1B1 and ATP6V1D and ATP6V1H and ATP6V1A) or (ATP6V1G3 and ATP6V1A and ATP6V1H and ATP6V1E1 and ATP6V1F and ATP6V1C1 and ATP6V1D and ATP6V1B1) or (ATP6V1C1 and ATP6V1D and ATP6V1B2 and ATP6V1F and ATP6V1E2 and ATP6V1G2 and ATP6V1H and ATP6V1A) or (ATP6V1D and ATP6V1C1 and ATP6V1F and ATP6V1B2 and ATP6V1H and ATP6V1E2 and ATP6V1G3 and ATP6V1A) or (ATP6V1F and ATP6V1B2 and ATP6V1C1 and ATP6V1E1 and ATP6V1D and ATP6V1G2 and ATP6V1H and ATP6V1A) or (ATP6V1F and ATP6V1C1 and ATP6V1D and ATP6V1B1 and ATP6V1A and ATP6V1G3 and ATP6V1H and ATP6V1E2) or (ATP6V1H and ATP6V1C2 and ATP6V1A and ATP6V1B1 and ATP6V1D and ATP6V1F and ATP6V1G3 and ATP6V1E1) or (ATP6V1B2 and ATP6V1F and ATP6V1E1 and ATP6V1D and ATP6V1C2 and ATP6V1H and ATP6V1A and ATP6V1G1) or (ATP6V1D and ATP6V1F and ATP6V1B2 and ATP6V1E1 and ATP6V1G1 and ATP6V1H and ATP6V1C2 and ATP6V1A) or (ATP6V1D and ATP6V1B1 and ATP6V1C1 and ATP6V1E1 and ATP6V1F and ATP6V1G3 and ATP6V1H and ATP6V1A) or (ATP6V1D and ATP6V1C1 and ATP6V1B1 and ATP6V1G3 and ATP6V1F and ATP6V1A and ATP6V1H and ATP6V1E2) or (ATP6V1A and ATP6V1C2 and ATP6V1H and ATP6V1G1 and ATP6V1E1 and ATP6V1F and ATP6V1B2 and ATP6V1D) or (ATP6V1F and ATP6V1B1 and ATP6V1C1 and ATP6V1D and ATP6V1E2 and ATP6V1H and ATP6V1A and ATP6V1G1) or (ATP6V1B1 and ATP6V1D and ATP6V1F and ATP6V1C1 and ATP6V1G2 and ATP6V1E2 and ATP6V1A and ATP6V1H) or (ATP6V1D and ATP6V1B2 and ATP6V1F and ATP6V1C1 and ATP6V1E2 and ATP6V1H and ATP6V1A and ATP6V1G3) or (ATP6V1A and ATP6V1G3 and ATP6V1H and ATP6V1D and ATP6V1E1 and ATP6V1C1 and ATP6V1B2 and ATP6V1F) or (ATP6V1A and ATP6V1H and ATP6V1C2 and ATP6V1G2 and ATP6V1E1 and ATP6V1F and ATP6V1D and ATP6V1B1) or (ATP6V1D and ATP6V1B1 and ATP6V1F and ATP6V1G3 and ATP6V1A and ATP6V1H and ATP6V1C2 and ATP6V1E2) or (ATP6V1G1 and ATP6V1H and ATP6V1A and ATP6V1D and ATP6V1C1 and ATP6V1F and ATP6V1B2 and ATP6V1E1) or (ATP6V1G1 and ATP6V1H and ATP6V1A and ATP6V1B1 and ATP6V1D and ATP6V1F and ATP6V1E1 and ATP6V1C1) or (ATP6V1D and ATP6V1C1 and ATP6V1F and ATP6V1B2 and ATP6V1G3 and ATP6V1A and ATP6V1H and ATP6V1E2) or (ATP6V1G3 and ATP6V1F and ATP6V1E1 and ATP6V1C1 and ATP6V1B1 and ATP6V1D and ATP6V1H and ATP6V1A) or (ATP6V1H and ATP6V1A and ATP6V1F and ATP6V1B2 and ATP6V1G2 and ATP6V1E1 and ATP6V1C1 and ATP6V1D) or (ATP6V1E1 and ATP6V1F and ATP6V1D and ATP6V1B1 and ATP6V1G3 and ATP6V1A and ATP6V1C2 and ATP6V1H) or (ATP6V1C1 and ATP6V1D and ATP6V1B1 and ATP6V1F and ATP6V1A and ATP6V1E2 and ATP6V1G2 and ATP6V1H) or (ATP6V1E1 and ATP6V1F and ATP6V1D and ATP6V1B1 and ATP6V1A and ATP6V1H and ATP6V1G2 and ATP6V1C2) or (ATP6V1C2 and ATP6V1H and ATP6V1A and ATP6V1G3 and ATP6V1F and ATP6V1E1 and ATP6V1B1 and ATP6V1D) or (ATP6V1F and ATP6V1E1 and ATP6V1B1 and ATP6V1C1 and ATP6V1D and ATP6V1H and ATP6V1G2 and ATP6V1A) or (ATP6V1E2 and ATP6V1A and ATP6V1H and ATP6V1B1 and ATP6V1D and ATP6V1G3 and ATP6V1F and ATP6V1C1) or (ATP6V1F and ATP6V1E1 and ATP6V1B1 and ATP6V1D and ATP6V1C1 and ATP6V1H and ATP6V1A and ATP6V1G1) or (ATP6V1B1 and ATP6V1D and ATP6V1F and ATP6V1C1 and ATP6V1E1 and ATP6V1H and ATP6V1G3 and ATP6V1A) or (ATP6V1E1 and ATP6V1B2 and ATP6V1F and ATP6V1D and ATP6V1C1 and ATP6V1A and ATP6V1G2 and ATP6V1H) or (ATP6V1A and ATP6V1H and ATP6V1G2 and ATP6V1C1 and ATP6V1D and ATP6V1E1 and ATP6V1B2 and ATP6V1F) or (ATP6V1C1 and ATP6V1B2 and ATP6V1F and ATP6V1D and ATP6V1A and ATP6V1H and ATP6V1E2 and ATP6V1G1) or (ATP6V1H and ATP6V1A and ATP6V1D and ATP6V1F and ATP6V1G3 and ATP6V1B2 and ATP6V1C1 and ATP6V1E1) or (ATP6V1D and ATP6V1E1 and ATP6V1F and ATP6V1B2 and ATP6V1A and ATP6V1G2 and ATP6V1H and ATP6V1C2) or (ATP6V1H and ATP6V1A and ATP6V1G3 and ATP6V1D and ATP6V1B2 and ATP6V1F and ATP6V1E1 and ATP6V1C1) or (ATP6V1A and ATP6V1H and ATP6V1C2 and ATP6V1E2 and ATP6V1F and ATP6V1B2 and ATP6V1G3 and ATP6V1D) or (ATP6V1H and ATP6V1A and ATP6V1C2 and ATP6V1G2 and ATP6V1E1 and ATP6V1F and ATP6V1D and ATP6V1B1) or (ATP6V1G1 and ATP6V1E2 and ATP6V1H and ATP6V1A and ATP6V1B1 and ATP6V1D and ATP6V1F and ATP6V1C1) or (ATP6V1H and ATP6V1A and ATP6V1G3 and ATP6V1E2 and ATP6V1C2 and ATP6V1F and ATP6V1D and ATP6V1B1) or (ATP6V1B1 and ATP6V1D and ATP6V1F and ATP6V1G2 and ATP6V1C2 and ATP6V1H and ATP6V1E2 and ATP6V1A) or (ATP6V1H and ATP6V1A and ATP6V1G3 and ATP6V1B1 and ATP6V1C1 and ATP6V1D and ATP6V1F and ATP6V1E1) or (ATP6V1H and ATP6V1C2 and ATP6V1A and ATP6V1F and ATP6V1G3 and ATP6V1E1 and ATP6V1B1 and ATP6V1D) or (ATP6V1D and ATP6V1F and ATP6V1B2 and ATP6V1E2 and ATP6V1H and ATP6V1C2 and ATP6V1G3 and ATP6V1A) or (ATP6V1E1 and ATP6V1F and ATP6V1G3 and ATP6V1C1 and ATP6V1D and ATP6V1B1 and ATP6V1A and ATP6V1H) or (ATP6V1D and ATP6V1E1 and ATP6V1C1 and ATP6V1B2 and ATP6V1F and ATP6V1A and ATP6V1H and ATP6V1G2) or (ATP6V1A and ATP6V1E2 and ATP6V1H and ATP6V1G2 and ATP6V1C1 and ATP6V1F and ATP6V1D and ATP6V1B1) or (ATP6V1G3 and ATP6V1F and ATP6V1C1 and ATP6V1B1 and ATP6V1D and ATP6V1H and ATP6V1E2 and ATP6V1A) or (ATP6V1A and ATP6V1H and ATP6V1G1 and ATP6V1E1 and ATP6V1C1 and ATP6V1B2 and ATP6V1F and ATP6V1D) or (ATP6V1E2 and ATP6V1C2 and ATP6V1A and ATP6V1H and ATP6V1G3 and ATP6V1F and ATP6V1B1 and ATP6V1D) or (ATP6V1A and ATP6V1H and ATP6V1C2 and ATP6V1D and ATP6V1G2 and ATP6V1E1 and ATP6V1F and ATP6V1B2) or (ATP6V1A and ATP6V1G2 and ATP6V1E2 and ATP6V1C2 and ATP6V1H and ATP6V1D and ATP6V1B2 and ATP6V1F) or (ATP6V1A and ATP6V1H and ATP6V1G2 and ATP6V1E1 and ATP6V1F and ATP6V1D and ATP6V1C1 and ATP6V1B1) or (ATP6V1A and ATP6V1G3 and ATP6V1C2 and ATP6V1H and ATP6V1E1 and ATP6V1B2 and ATP6V1F and ATP6V1D) or (ATP6V1G2 and ATP6V1B2 and ATP6V1F and ATP6V1C1 and ATP6V1D and ATP6V1A and ATP6V1E2 and ATP6V1H) or (ATP6V1G1 and ATP6V1A and ATP6V1H and ATP6V1D and ATP6V1B1 and ATP6V1E1 and ATP6V1C1 and ATP6V1F) or (ATP6V1F and ATP6V1C1 and ATP6V1E1 and ATP6V1G2 and ATP6V1B1 and ATP6V1D and ATP6V1H and ATP6V1A) or (ATP6V1A and ATP6V1G3 and ATP6V1E2 and ATP6V1H and ATP6V1B2 and ATP6V1F and ATP6V1D and ATP6V1C1) or (ATP6V1B2 and ATP6V1F and ATP6V1C1 and ATP6V1D and ATP6V1E2 and ATP6V1H and ATP6V1A and ATP6V1G1) or (ATP6V1A and ATP6V1G2 and ATP6V1H and ATP6V1E1 and ATP6V1C1 and ATP6V1F and ATP6V1D and ATP6V1B1) or (ATP6V1G1 and ATP6V1A and ATP6V1H and ATP6V1C2 and ATP6V1E2 and ATP6V1D and ATP6V1F and ATP6V1B2) or (ATP6V1C1 and ATP6V1D and ATP6V1B1 and ATP6V1F and ATP6V1G3 and ATP6V1A and ATP6V1H and ATP6V1E2) or (ATP6V1B1 and ATP6V1D and ATP6V1F and ATP6V1E1 and ATP6V1C2 and ATP6V1G3 and ATP6V1H and ATP6V1A) or (ATP6V1G3 and ATP6V1A and ATP6V1H and ATP6V1E2 and ATP6V1C1 and ATP6V1D and ATP6V1B1 and ATP6V1F) or (ATP6V1D and ATP6V1C1 and ATP6V1G3 and ATP6V1B2 and ATP6V1F and ATP6V1E2 and ATP6V1H and ATP6V1A) or (ATP6V1G3 and ATP6V1B2 and ATP6V1F and ATP6V1D and ATP6V1C1 and ATP6V1A and ATP6V1H and ATP6V1E2) or (ATP6V1D and ATP6V1B1 and ATP6V1E1 and ATP6V1C1 and ATP6V1F and ATP6V1A and ATP6V1G3 and ATP6V1H) or (ATP6V1E1 and ATP6V1F and ATP6V1D and ATP6V1B1 and ATP6V1H and ATP6V1A and ATP6V1C2 and ATP6V1G2) or (ATP6V1H and ATP6V1A and ATP6V1D and ATP6V1F and ATP6V1B2 and ATP6V1C1 and ATP6V1G2 and ATP6V1E1) or (ATP6V1F and ATP6V1B2 and ATP6V1D and ATP6V1G3 and ATP6V1A and ATP6V1H and ATP6V1E2 and ATP6V1C2) or (ATP6V1A and ATP6V1H and ATP6V1E2 and ATP6V1G1 and ATP6V1F and ATP6V1B2 and ATP6V1D and ATP6V1C1) or (ATP6V1F and ATP6V1B2 and ATP6V1C1 and ATP6V1G2 and ATP6V1D and ATP6V1H and ATP6V1E2 and ATP6V1A) or (ATP6V1G1 and ATP6V1A and ATP6V1H and ATP6V1C2 and ATP6V1E2 and ATP6V1D and ATP6V1F and ATP6V1B2) or (ATP6V1F and ATP6V1B1 and ATP6V1D and ATP6V1C2 and ATP6V1E2 and ATP6V1H and ATP6V1A and ATP6V1G1) or (ATP6V1G2 and ATP6V1F and ATP6V1D and ATP6V1B1 and ATP6V1A and ATP6V1H and ATP6V1E2 and ATP6V1C2) or (ATP6V1G2 and ATP6V1E1 and ATP6V1B2 and ATP6V1F and ATP6V1D and ATP6V1A and ATP6V1C2 and ATP6V1H) or (ATP6V1B1 and ATP6V1D and ATP6V1F and ATP6V1G1 and ATP6V1E2 and ATP6V1C2 and ATP6V1A and ATP6V1H) or (ATP6V1H and ATP6V1E2 and ATP6V1G3 and ATP6V1A and ATP6V1B1 and ATP6V1D and ATP6V1F and ATP6V1C1) or (ATP6V1G1 and ATP6V1C2 and ATP6V1H and ATP6V1A and ATP6V1B1 and ATP6V1D and ATP6V1F and ATP6V1E1) or (ATP6V1A and ATP6V1C2 and ATP6V1E2 and ATP6V1G2 and ATP6V1H and ATP6V1D and ATP6V1B1 and ATP6V1F) or (ATP6V1F and ATP6V1C1 and ATP6V1B1 and ATP6V1D and ATP6V1E2 and ATP6V1A and ATP6V1H and ATP6V1G1) or (ATP6V1H and ATP6V1A and ATP6V1B2 and ATP6V1G3 and ATP6V1F and ATP6V1E1 and ATP6V1C1 and ATP6V1D) or (ATP6V1B2 and ATP6V1F and ATP6V1D and ATP6V1C2 and ATP6V1G2 and ATP6V1E2 and ATP6V1A and ATP6V1H) or (ATP6V1D and ATP6V1B1 and ATP6V1C1 and ATP6V1F and ATP6V1H and ATP6V1A and ATP6V1E2 and ATP6V1G2) or (ATP6V1F and ATP6V1D and ATP6V1B1 and ATP6V1A and ATP6V1C2 and ATP6V1H and ATP6V1E2 and ATP6V1G1) or (ATP6V1A and ATP6V1G2 and ATP6V1E2 and ATP6V1H and ATP6V1D and ATP6V1B1 and ATP6V1C1 and ATP6V1F) or (ATP6V1D and ATP6V1C1 and ATP6V1G3 and ATP6V1B2 and ATP6V1F and ATP6V1E2 and ATP6V1A and ATP6V1H) or (ATP6V1A and ATP6V1H and ATP6V1G2 and ATP6V1E2 and ATP6V1C1 and ATP6V1F and ATP6V1B2 and ATP6V1D) or (ATP6V1E1 and ATP6V1F and ATP6V1B2 and ATP6V1D and ATP6V1C1 and ATP6V1G3 and ATP6V1A and ATP6V1H) or (ATP6V1H and ATP6V1G3 and ATP6V1A and ATP6V1D and ATP6V1C1 and ATP6V1F and ATP6V1B2 and ATP6V1E1) or (ATP6V1B1 and ATP6V1C1 and ATP6V1D and ATP6V1F and ATP6V1G3 and ATP6V1E1 and ATP6V1H and ATP6V1A) or (ATP6V1E2 and ATP6V1C2 and ATP6V1H and ATP6V1A and ATP6V1D and ATP6V1B2 and ATP6V1F and ATP6V1G2) or (ATP6V1D and ATP6V1C1 and ATP6V1F and ATP6V1B2 and ATP6V1A and ATP6V1H and ATP6V1G2 and ATP6V1E2) or (ATP6V1D and ATP6V1C1 and ATP6V1B1 and ATP6V1F and ATP6V1G1 and ATP6V1A and ATP6V1H and ATP6V1E2) or (ATP6V1A and ATP6V1H and ATP6V1G2 and ATP6V1C1 and ATP6V1E1 and ATP6V1F and ATP6V1D and ATP6V1B1) or (ATP6V1C1 and ATP6V1D and ATP6V1B2 and ATP6V1G3 and ATP6V1F and ATP6V1E1 and ATP6V1A and ATP6V1H) or (ATP6V1E2 and ATP6V1H and ATP6V1A and ATP6V1C1 and ATP6V1D and ATP6V1B2 and ATP6V1F and ATP6V1G2) or (ATP6V1D and ATP6V1C1 and ATP6V1B2 and ATP6V1F and ATP6V1G1 and ATP6V1A and ATP6V1E2 and ATP6V1H) or (ATP6V1G3 and ATP6V1A and ATP6V1H and ATP6V1C2 and ATP6V1D and ATP6V1E1 and ATP6V1F and ATP6V1B2) or (ATP6V1B1 and ATP6V1D and ATP6V1F and ATP6V1C1 and ATP6V1G2 and ATP6V1H and ATP6V1E2 and ATP6V1A) or (ATP6V1H and ATP6V1A and ATP6V1B1 and ATP6V1D and ATP6V1G3 and ATP6V1F and ATP6V1E1 and ATP6V1C1) or (ATP6V1D and ATP6V1B1 and ATP6V1F and ATP6V1A and ATP6V1H and ATP6V1E2 and ATP6V1C2 and ATP6V1G2) or (ATP6V1F and ATP6V1B2 and ATP6V1D and ATP6V1A and ATP6V1G2 and ATP6V1H and ATP6V1E2 and ATP6V1C2) or (ATP6V1H and ATP6V1A and ATP6V1B1 and ATP6V1C1 and ATP6V1D and ATP6V1F and ATP6V1E1 and ATP6V1G2) or (ATP6V1G3 and ATP6V1F and ATP6V1D and ATP6V1B1 and ATP6V1A and ATP6V1C2 and ATP6V1E2 and ATP6V1H) or (ATP6V1H and ATP6V1A and ATP6V1G2 and ATP6V1E2 and ATP6V1D and ATP6V1C1 and ATP6V1B1 and ATP6V1F) or (ATP6V1H and ATP6V1A and ATP6V1G1 and ATP6V1F and ATP6V1E1 and ATP6V1B1 and ATP6V1D and ATP6V1C1) or (ATP6V1E2 and ATP6V1H and ATP6V1A and ATP6V1B1 and ATP6V1D and ATP6V1C1 and ATP6V1F and ATP6V1G2) or (ATP6V1A and ATP6V1H and ATP6V1C2 and ATP6V1D and ATP6V1B1 and ATP6V1E1 and ATP6V1F and ATP6V1G3) or (ATP6V1D and ATP6V1B1 and ATP6V1C1 and ATP6V1E1 and ATP6V1F and ATP6V1G3 and ATP6V1A and ATP6V1H) or (ATP6V1E2 and ATP6V1H and ATP6V1G3 and ATP6V1A and ATP6V1B1 and ATP6V1D and ATP6V1F and ATP6V1C1) or (ATP6V1B2 and ATP6V1F and ATP6V1D and ATP6V1A and ATP6V1C2 and ATP6V1H and ATP6V1E2 and ATP6V1G1) or (ATP6V1A and ATP6V1H and ATP6V1G2 and ATP6V1E1 and ATP6V1F and ATP6V1D and ATP6V1C1 and ATP6V1B1) or (ATP6V1B1 and ATP6V1D and ATP6V1C1 and ATP6V1F and ATP6V1G2 and ATP6V1E1 and ATP6V1H and ATP6V1A) or (ATP6V1H and ATP6V1A and ATP6V1D and ATP6V1F and ATP6V1B2 and ATP6V1C1 and ATP6V1E1 and ATP6V1G2) or (ATP6V1F and ATP6V1B2 and ATP6V1E1 and ATP6V1C1 and ATP6V1D and ATP6V1G3 and ATP6V1A and ATP6V1H))

22. Choline phosphate intracellular transport (CHOLPtl)
   Choline phosphate [cytosol] <=> Choline phosphate [lysosome]

23. Chondroitin sulfate A transport, extracellular to lysosome (CSPG_Atly)
   Chondroitin sulfate A (GalNAc4S-GlcA) proteoglycan [extracellular space] => Chondroitin sulfate A (GalNAc4S-GlcA) proteoglycan [lysosome]

24. Chondroitin sulfate B transport, extracellular to lysosome (CSPG_Btly)
   Chondroitin sulfate B / dermatan sulfate (IdoA2S-GalNAc4S) proteoglycan [extracellular space] => Chondroitin sulfate B / dermatan sulfate (IdoA2S-GalNAc4S) proteoglycan [lysosome]

25. Chondroitin sulfate C transport, extracellular to lysosome (CSPG_Ctly)
   Chondroitin sulfate C (GalNAc6S-GlcA) proteoglycan [extracellular space] => Chondroitin sulfate C (GalNAc6S-GlcA) proteoglycan [lysosome]

26. Chondroitin sulfate D transport, extracellular to lysosome (CSPG_Dtly)
   Chondroitin sulfate D (GlcNAc6S-GlcA2S) proteoglycan [extracellular space] => Chondroitin sulfate D (GlcNAc6S-GlcA2S) proteoglycan [lysosome]

27. Chondroitin sulfate E transport, extracellular to lysosome (CSPG_Etly)
   Chondroitin sulfate E (GalNAc4,6diS-GlcA) proteoglycan [extracellular space] => Chondroitin sulfate E (GalNAc4,6diS-GlcA) proteoglycan [lysosome]

28. Cytidine facilated transport from lysosome (CYTDtl)
   Cytidine [lysosome] <=> Cytidine [cytosol]
   Genes: SLC29A3

29. Digalside hs intracellular transport (DIGALSIDEtl)
   Digalactosylceramide [cytosol] <=> Digalactosylceramide [lysosome]

30. CoA transport in lysosome via diffusion (COAtl)
   CoA [cytosol] <=> CoA [lysosome]

31. Dihydrofolate reversible lysosomal transport (DHFtl)
   7,8-Dihydrofolate [cytosol] <=> 7,8-Dihydrofolate [lysosome]

32. Dephospho-CoA transport from lysosome via diffusion (DPCOAtl)
   Dephospho-CoA [lysosome] <=> Dephospho-CoA [cytosol]

33. Formaldehyde transport via diffusion (lysosomall) (FALDtly)
   Formaldehyde [lysosome] <=> Formaldehyde [cytosol]

34. L-fucose efflux from lysosome (FUCtly)
   L-Fucose [lysosome] => L-Fucose [cytosol]

35. Globoside intracellular transport (GBSIDEtl)
   Globoside (homo sapiens) [cytosol] <=> Globoside (homo sapiens) [lysosome]

36. Galgluside hs intracellular transport (GALGLUSIDEtl)
   Galactosyl glucosyl ceramide [cytosol] <=> Galactosyl glucosyl ceramide [lysosome]

37. Galactocerebroside intracellular transport (GALSIDEtl)
   Galactocerebroside (homo sapiens) [cytosol] <=> Galactocerebroside (homo sapiens) [lysosome]

38. Galactose efflux from lysosome (GALtly)
   D-Galactose [lysosome] => D-Galactose [cytosol]

39. Glucose efflux from lysosome (GLCtly)
   D-Glucose [lysosome] => D-Glucose [cytosol]

40. Glucuronate transport into lysososme (GLCURtly)
   D-Glucuronate [cytosol] + H+ [cytosol] <=> D-Glucuronate [lysosome] + H+ [lysosome]
   Genes: SLC17A5

41. Glutamate transport, lysosomal (GLUt7l)
   L-Glutamate [lysosome] => L-Glutamate [cytosol]

42. Guanosine facilated transport from lysosome (GSNtl)
   Guanosine [lysosome] <=> Guanosine [cytosol]
   Genes: SLC29A3

43. Glycine reversible transport via proton symport (lysosome) (GLYt2rL)
   Glycine [lysosome] + H+ [lysosome] <=> Glycine [cytosol] + H+ [cytosol]
   Genes: SLC36A1

44. Hydrogen peroxide lysosomal transport via diffusion (H2O2tly)
   Hydrogen peroxide [cytosol] <=> Hydrogen peroxide [lysosome]

45. H2O transport, lysosomal (H2Otly)
   H2O [cytosol] <=> H2O [lysosome]

46. Hyaluronan transport, extracellular to lysosome (HAtly), EC 3.2.1.35
   Hyaluronan [extracellular space] => Hyaluronan [lysosome]

47. Methanol transporter, lysosome (MEOHtly)
   Methanol [cytosol] <=> Methanol [lysosome]

48. Heparan sulfate transport, extracellular to lysosome (HSPGtly)
   Heparan sulfate proteoglycan [extracellular space] => Heparan sulfate proteoglycan [lysosome]

49. Hypoxanthine facilated transport from lysosome (HXANtl)
   Hypoxanthine [lysosome] <=> Hypoxanthine [cytosol]
   Genes: SLC29A3

50. Iduronate transport into lysososme (IDOURtly)
   H+ [cytosol] + L-Iduronate [cytosol] <=> H+ [lysosome] + L-Iduronate [lysosome]
   Genes: SLC17A5

51. Keratan sulfate II (core 2) transport, extracellular to lysosome (KSII_CORE2tly)
   Keratan sulfate II (core 2-linked) [extracellular space] => Keratan sulfate II (core 2-linked) [lysosome]

52. Inosine facilated transport from lysosome (INStl)
   Inosine [lysosome] <=> Inosine [cytosol]
   Genes: SLC29A3

53. Keratan sulfate II (core 4) transport, extracellular to lysosome (KSII_CORE4tly)
   Keratan sulfate II (core 4-linked) [extracellular space] => Keratan sulfate II (core 4-linked) [lysosome]

54. Keratan sulfate I transport, extracellular to lysosome (KSItly)
   Keratan sulfate I [extracellular space] => Keratan sulfate I [lysosome]

55. Mannose efflux from lysosome (MANtly)
   D-Mannose [lysosome] => D-Mannose [cytosol]

56. Lactose transport from cytosol to lysosome (via autophagocytosis) (LCTStl)
   Lactose [cytosol] => Lactose [lysosome]

57. N2m2nmasn transport, extracellular to lysosome (N2M2NMASNtly)
   N-Acetyl-beta-D-glucosaminyl-1,2-alpha-D-mannosyl-1,3-(N-acetyl-beta-D-glucosaminyl-1,2-alpha-D-mannosyl-1,6)-(N-acetyl-beta-D-glucosaminyl-1,4)-beta-D-mannosyl-1,4-N-acetyl-beta-D-glucosaminyl-R [extracellular space] => N-Acetyl-beta-D-glucosaminyl-1,2-alpha-D-mannosyl-1,3-(N-acetyl-beta-D-glucosaminyl-1,2-alpha-D-mannosyl-1,6)-(N-acetyl-beta-D-glucosaminyl-1,4)-beta-D-mannosyl-1,4-N-acetyl-beta-D-glucosaminyl-R [lysosome]

58. D-proline reversible transport via proton symport (lysosome) (PRODt2rL)
   H+ [lysosome] + D-Proline [lysosome] <=> H+ [cytosol] + D-Proline [cytosol]
   Genes: SLC36A1

59. L-proline reversible transport via proton symport (lysosome) (PROt2rL)
   H+ [lysosome] + L-Proline [lysosome] <=> H+ [cytosol] + L-Proline [cytosol]
   Genes: SLC36A1

60. Fatty acid intracellular transport (Rtotaltl)
   Rtotal c [cytosol] <=> Rtotal c [lysosome]

61. S2l2fn2m2masn transport, extracellular to lysosome (S2L2FN2M2MASNtly)
   PA6 [extracellular space] => PA6 [lysosome]

62. S2l2n2m2masn transport, extracellular to lysosome (S2L2N2M2MASNtly)
   De-Fuc form of PA6 [extracellular space] => De-Fuc form of PA6 [lysosome]

63. Sgalside hs intracellular transport (SGALSIDEtl)
   Sulfatide galactocerebroside (homo sapiens) [cytosol] <=> Sulfatide galactocerebroside (homo sapiens) [lysosome]

64. Sphingosine intracellular transport (SPHINGStl)
   Sphingosine cytosol [cytosol] <=> Sphingosine cytosol [lysosome]

65. Sphingomyelin intracellular transport (SPHMYLNtl)
   Sphingomyelin (homo sapiens) [cytosol] <=> Sphingomyelin (homo sapiens) [lysosome]

66. 5,6,7,8-Tetrahydrofolate transport, diffusion, lysosomal (THFtl)
   5,6,7,8-Tetrahydrofolate [cytosol] <=> 5,6,7,8-Tetrahydrofolate [lysosome]

67. Thymidine facilated transport from lysosome (THYMDtl)
   Thymidine [lysosome] <=> Thymidine [cytosol]
   Genes: SLC29A3

68. Udpacgal intracellular transport (UDPACGALtl)
   UDP-N-acetyl-D-galactosamine [cytosol] <=> UDP-N-acetyl-D-galactosamine [lysosome]

69. Uridine facilated transport from lysosome (Uritl)
   Uridine [lysosome] <=> Uridine [cytosol]
   Genes: SLC29A3

70. Udp intracellular transport (UDPtl)
   UDP [cytosol] <=> UDP [lysosome]

71. Xylose efflux from lysosome (XYLtly)
   D-Xylose [lysosome] => D-Xylose [cytosol]

Genes: SLC36A1, SLC29A3, SLC17A5, ATP6V0C, ATP6V0B, ATP6V0D1, ATP6V0A1, ATP6V0E1, ATP6V0A2, TCIRG1, ATP6V0D2, ATP6V0A4, ATP6V1H, ATP6V1E2, ATP6V1A, ATP6V1F, ATP6V1B2, ATP6V1G3, ATP6V1C1, ATP6V1D, ATP6V1E1, ATP6V1G2, ATP6V1B1, ATP6V1G1, ATP6V1C2